Organism: Homo sapiens

Receptors in cell-cell communication lists:
FGFR2 (Fibroblast growth factor receptor 2): listed by Baccin 2019 (via LIANA), CellCall (via LIANA), CellChatDB (via LIANA), CellChatDB v2, CellPhoneDB v5, CellTalkDB, Cellinker (via LIANA), ConnectomeDB2025, EMBRACE (via LIANA), ICELLNET v2, LIANA consensus, LRdb, NicheNet v1, NicheNet v2, OmniPath ligrecextra, Pavlicev 2017, Qiao 2014, Ramilowski 2015, connectomeDB2020, iTALK; FGF signalling; secreted signaling; Signaling by Fibroblast growth factor; ligand-receptor; Growth factor: FGF family; secreted ligand; inferred from the human pair; literature supported; stimulation; growth factor; PMID 4393358, 25772309, 16597617, 7592624, 8663044, 23331499
FGFR1 (Fibroblast growth factor receptor 1): listed by Baccin 2019 (via LIANA), CellCall (via LIANA), CellChatDB (via LIANA), CellChatDB v2, CellPhoneDB (via LIANA), CellTalkDB, Cellinker (via LIANA), ConnectomeDB2025, EMBRACE (via LIANA), ICELLNET v2, LIANA consensus, LRdb, NicheNet v1, NicheNet v2, OmniPath ligrecextra, Pavlicev 2017, Ramilowski 2015, connectomeDB2020, iTALK; FGF signalling; secreted signaling; Growth factor: FGF family; secreted ligand; inferred from the human pair; literature supported; growth factor; PMID 4393358, 25772309, 16597617, 7592624, 8663044
FGFR4 (Fibroblast growth factor receptor 4): listed by Baccin 2019 (via LIANA), CellCall (via LIANA), CellTalkDB, Cellinker (via LIANA), EMBRACE (via LIANA), LIANA consensus, LRdb, NicheNet v1, NicheNet v2, OmniPath ligrecextra, Qiao 2014, Ramilowski 2015, connectomeDB2020, iTALK; secreted ligand; literature supported; predicted; growth factor; PMID 8663044
FGFR3 (Fibroblast growth factor receptor 3): listed by Baccin 2019 (via LIANA), CellCall (via LIANA), CellTalkDB, Cellinker (via LIANA), EMBRACE (via LIANA), LIANA consensus, LRdb, NicheNet v1, NicheNet v2, OmniPath ligrecextra, Ramilowski 2015, connectomeDB2020, iTALK; secreted ligand; literature supported; predicted; growth factor; PMID 8663044
FGFRL1 (Fibroblast growth factor receptor-like 1): listed by ConnectomeDB2025, ICELLNET v2, LIANA consensus, NicheNet v1, NicheNet v2, connectomeDB2020; Growth factor: FGF family; secreted ligand; predicted; PMID 19920134
PIK3CB (Phosphatidylinositol 4,5-bisphosphate 3-kinase catalytic subunit beta isoform): listed by NicheNet v1; predicted

Ligand: FGF3
Protein name: Fibroblast growth factor 3